NBN (nibrin)
Homo sapiens, CollecTRI2

Regulator class: candidate transcription cofactor
Content: signed links from curated resources and from text mining of abstracts (ExTRI2); counts in brackets are statements of an increase or a decrease

Activated targets (30):
- ATR (ATR checkpoint kinase): ExTRI2 (3 up, 0 down); PMID 16530324, 17715134, 23684611, 24876101
- PARP1 (poly(ADP-ribose) polymerase 1): ExTRI2; PMID 19126654
- TOPBP1 (DNA topoisomerase II binding protein 1): ExTRI2; PMID 19279141, 36738687
- DPYD (dihydropyrimidine dehydrogenase): ExTRI2; PMID 22510597
- FANCD2 (FA complementation group D2): ExTRI2; PMID 20023418, 19609304
- MTOR (mechanistic target of rapamycin kinase): ExTRI2; PMID 16036916
- GLUL (glutamate-ammonia ligase): ExTRI2; PMID 21279473
- MMP2 (matrix metallopeptidase 2): ExTRI2; PMID 16936774
- SOX2 (SRY-box transcription factor 2): ExTRI2 (4 up, 0 down); PMID 33795719, 35430770
- SMC1A (structural maintenance of chromosomes 1A): ExTRI2 (2 up, 0 down); PMID 11877377, 22941933, 17429352, 15048089, 11877376
- HSPA14 (heat shock protein family A (Hsp70) member 14): ExTRI2; PMID 21208456
- PIK3CA (phosphatidylinositol-4,5-bisphosphate 3-kinase catalytic subunit alpha): ExTRI2; PMID 18270679
- CHEK2 (checkpoint kinase 2): ExTRI2 (9 up, 0 down); PMID 11438675, 12861053, 15024084, 16322218, 21461819, 19177012, 28324505
- GSK3B (glycogen synthase kinase 3 beta): ExTRI2; PMID 16036916
- PCAT4 (prostate cancer associated transcript 4): ExTRI2; PMID 18454873
- CASP3 (caspase 3): ExTRI2; PMID 18644472
- ERCC1 (ERCC excision repair 1, endonuclease non-catalytic subunit): ExTRI2; PMID 20823140
- ATM (ATM serine/threonine kinase): ExTRI2 (25 up, 1 down); PMID 15064416, 15632067, 16530324, 35153719, 14695167, 16478990, 17507690, 24850735 and 17 more
- HSPA4 (heat shock protein family A (Hsp70) member 4): ExTRI2; PMID 21208456
- BAX (BCL2 associated X, apoptosis regulator): ExTRI2 (3 up, 0 down); PMID 18644472
- CHEK1 (checkpoint kinase 1): ExTRI2 (2 up, 0 down); PMID 21461819, 28324505
- HIF1A (hypoxia inducible factor 1 subunit alpha): ExTRI2 (2 up, 0 down); PMID 25959252
- CBX5 (chromobox 5): ExTRI2; PMID 31836699
- IGKV1D-27 (immunoglobulin kappa variable 1D-27 (pseudogene)): ExTRI2; PMID 21208456
- SLC6A3 (solute carrier family 6 member 3): ExTRI2; PMID 21922345
- RAD50 (RAD50 double strand break repair protein): ExTRI2; PMID 12966088, 30787182, 17693401
- XIAP (X-linked inhibitor of apoptosis): ExTRI2 (2 up, 0 down); PMID 17431132, 16972754
- SNAI1 (snail family transcriptional repressor 1): ExTRI2 (3 up, 0 down); PMID 16936774, 21881923
- AKT1 (AKT serine/threonine kinase 1): ExTRI2 (5 up, 0 down); PMID 18270679, 21208456, 16036916, 18706892
- PIK3R1 (phosphoinositide-3-kinase regulatory subunit 1): ExTRI2 (7 up, 0 down); PMID 18270679, 21208456, 16036916, 12147227

Repressed targets (7):
- WRN (WRN RecQ like helicase): ExTRI2 (1 up, 1 down); PMID 15026416, 20600238
- TP53BP1 (tumor protein p53 binding protein 1): ExTRI2; PMID 14695167
- CCND1 (cyclin D1): ExTRI2; PMID 18793719
- IGF1 (insulin like growth factor 1): ExTRI2; PMID 21460853
- TH (tyrosine hydroxylase): ExTRI2; PMID 21922345
- TP53 (tumor protein p53): ExTRI2 (1 up, 1 down); PMID 16489026, 22941933, 24388752, 21461819, 28324505
- ID2 (inhibitor of DNA binding 2): ExTRI2; PMID 21478550

Targets with no sign in the literature, given a positive sign by the database's default rules (14):
- IGF1R (insulin like growth factor 1 receptor): ExTRI2; PMID 12147227
- BRCA1 (BRCA1 DNA repair associated): ExTRI2; PMID 18763866
- FOS (Fos proto-oncogene, AP-1 transcription factor subunit): ExTRI2; PMID 8137767
- KMT2A (lysine methyltransferase 2A): ExTRI2; PMID 24619942
- XRCC1 (X-ray repair cross complementing 1): ExTRI2; PMID 33907233
- DNMT1 (DNA methyltransferase 1): ExTRI2; PMID 23918933
- TRBV20OR9-2 (T cell receptor beta variable 20/OR9-2 (non-functional)): ExTRI2; PMID 20921278
- HSPA5 (heat shock protein family A (Hsp70) member 5): ExTRI2; PMID 9207027
- RAD54B (RAD54 homolog B): ExTRI2; PMID 12066197
- TRAJ60 (T cell receptor alpha joining 60 (pseudogene)): ExTRI2; PMID 20921278
- BID (BH3 interacting domain death agonist): ExTRI2; PMID 17429352
- CCNA2 (cyclin A2): ExTRI2; PMID 18793719
- MYC (MYC proto-oncogene, bHLH transcription factor): ExTRI2; PMID 11486038, 23681918
- CDT1 (chromatin licensing and DNA replication factor 1): ExTRI2; PMID 24280901
